catenin (cadherin-associated protein), delta 1
KEGG ortholog K05690
Symbol: CTNND1

Pathways:
* Rap1 signaling pathway (map04015)
* Cadherin signaling (map04519)
* Adherens junction (map04520)
* Leukocyte transendothelial migration (map04670)

Diseases:
* Blepharocheilodontic syndrome (H02474)

Genes in model organisms:
* Homo sapiens (human): CTNND1
* Mus musculus (house mouse): Ctnnd1
* Rattus norvegicus (rat): Ctnnd1
* Danio rerio (zebrafish): ctnnd1

References:
* Reynolds AB and Roczniak-Ferguson A. Emerging roles for p120-catenin in cell adhesion and cancer. Oncogene 23:7947-56 (2004) doi:10.1038/sj.onc.1208161
* Keirsebilck A et al. Molecular cloning of the human p120ctn catenin gene (CTNND1): expression of multiple alternatively spliced isoforms. Genomics 50:129-46 (1998) PMID:9653641
